N-acetyl-gamma-glutamyl-phosphate reductase (argC, b3958, UniProt P11446); also called AGPR, N-acetyl-glutamate semialdehyde dehydrogenase, NAGSA dehydrogenase

Organism: Escherichia coli K-12 MG1655
EC: 1.2.1.38
Location: Cytoplasm (Probable)
General function: Involved in N-acetyl-gamma-glutamyl-phosphate reductase activity
Specific function: N-acetyl-L-glutamate 5-semialdehyde + NADP(+) + phosphate = N-acetyl-5-glutamyl phosphate + NADPH

Reactions
N-Acetyl-L-glutamyl 5-phosphate + NADPH + Hydrogen ion => N-acetyl-L-glutamate + Phosphate + NADP

Metabolites
Hydrogen ion; Inorganic phosphate; N-Acetyl-L-glutamate 5-semialdehyde; N-Acetyl-L-glutamyl 5-phosphate; NADP; NADPH; Phosphate

Gene Ontology
Component: cell part; cytoplasm; intracellular part
Function: binding; catalytic activity; N-acetyl-gamma-glutamyl-phosphate reductase activity; NAD or NADH binding; nucleotide binding; oxidoreductase activity; oxidoreductase activity, acting on the aldehyde or oxo group of donors; oxidoreductase activity, acting on the aldehyde or oxo group of donors, NAD or NADP as acceptor; protein binding; protein dimerization activity
Process: arginine biosynthetic process; arginine metabolic process; cellular amino acid and derivative metabolic process; cellular amino acid biosynthetic process; cellular amino acid metabolic process; cellular metabolic process; glutamine family amino acid metabolic process; metabolic process

References
PMID 8265357, PMID 9278503, PMID 16738553, PMID 1551850, PMID 2851495, PMID 6761650